Reaction: Xanthine + H2O <=> 5-Ureido-4-imidazole carboxylate
KEGG reaction R02141

Equation
Xanthine + H2O <=> 5-Ureido-4-imidazole carboxylate

Compounds
- H2O (C00001, H2O)
- Xanthine (C00385, C5H4N4O2)
- 5-Ureido-4-imidazole carboxylate (C05515, C5H6N4O3)

Substrate-product pairs
- Xanthine / 5-Ureido-4-imidazole carboxylate (RC00653)

Pathways
- Purine metabolism (map00230)
- Metabolic pathways (map01100)

Enzymes
- (EC 3.5.2.-)
